A drug

[Properties]
- Formula: C15H16Cl2N2O8
- Exact mass: 422.0284
- Mol weight: 423.20

[Efficacy]
- Antibacterial, Protein biosynthesis inhibitor

[Targets]
- 50S ribosomal subunit

[Pathways of the targets]
- Ribosome (ko03010)

[Interactions]
- CYP inhibition: CYP2C19, CYP3A4, CYP3A5, CYP3A7
- Drug interaction

[Class]
- Antibacterial
- DG01576  Amphenicol type antibacterial

Name of this drug: Chloramphenicol succinate
KEGG drug D07675
Also called: Chloramphenicol ICN (TN)

[Classification]
- Anatomical Therapeutic Chemical (ATC) classification > D DERMATOLOGICALS > D06 ANTIBIOTICS AND CHEMOTHERAPEUTICS FOR DERMATOLOGICAL USE > D06A ANTIBIOTICS FOR TOPICAL USE > D06AX Other antibiotics for topical use > D06AX02 Chloramphenicol
- Anatomical Therapeutic Chemical (ATC) classification > D DERMATOLOGICALS > D10 ANTI-ACNE PREPARATIONS > D10A ANTI-ACNE PREPARATIONS FOR TOPICAL USE > D10AF Antiinfectives for treatment of acne > D10AF03 Chloramphenicol
- Anatomical Therapeutic Chemical (ATC) classification > G GENITO URINARY SYSTEM AND SEX HORMONES > G01 GYNECOLOGICAL ANTIINFECTIVES AND ANTISEPTICS > G01A ANTIINFECTIVES AND ANTISEPTICS, EXCL. COMBINATIONS WITH CORTICOSTEROIDS > G01AA Antibiotics > G01AA05 Chloramphenicol
- Anatomical Therapeutic Chemical (ATC) classification > J ANTIINFECTIVES FOR SYSTEMIC USE > J01 ANTIBACTERIALS FOR SYSTEMIC USE > J01B AMPHENICOLS > J01BA Amphenicols > J01BA01 Chloramphenicol
- Anatomical Therapeutic Chemical (ATC) classification > S SENSORY ORGANS > S01 OPHTHALMOLOGICALS > S01A ANTIINFECTIVES > S01AA Antibiotics > S01AA01 Chloramphenicol
- Anatomical Therapeutic Chemical (ATC) classification > S SENSORY ORGANS > S02 OTOLOGICALS > S02A ANTIINFECTIVES > S02AA Antiinfectives > S02AA01 Chloramphenicol
- Anatomical Therapeutic Chemical (ATC) classification > S SENSORY ORGANS > S03 OPHTHALMOLOGICAL AND OTOLOGICAL PREPARATIONS > S03A ANTIINFECTIVES > S03AA Antiinfectives > S03AA08 Chloramphenicol
- Drug groups > Antibacterial > DG01576  Amphenicol type antibacterial > DG00399  Chloramphenicol
- Antimicrobials > Antibacterials > Protein biosynthesis inhibitor > Amphenicol
- Prodrugs [br08324.html]

[Comment]
- Amphenicol derivative
- Active form of prodrug: Chloramphenicol
- Same as: C11727
- ATC code: D06AX02 D10AF03 G01AA05 J01BA01 S01AA01 S02AA01 S03AA08
- Chemical structure group: DG00399
- Product (DG00399): D00104<JP> D02185<JP/US>

[Cross-references]
- CAS: 3544-94-3
- PubChem: 51091977
- ChEBI: 3606
- PDB-CCD: CL8[PDBj]
- LigandBox: D07675
- NIKKAJI: J186.557I
